(22R,23R)-22,23-Dihydroxycampesterol (cpd14968) in ModelSEED biochemistry

formula C28H48O3, charge 0, mass 430.0; SMILES CC(C)[C@H](C)[C@@H](O)[C@H](O)[C@@H](C)[C@H]1CC[C@H]2[C@@H]3CC=C4C[C@@H](O)CC[C@]4(C)[C@H]3CC[C@]12C; InChIKey UJGZOSZMMQGHPD-GTYSVAQVSA-N

Synonyms: (22R,23R,24S)-ergost-5-ene-3beta,22,23-triol; 22,23-diOHCR; campest-5-en-3beta,22R,23R-triol

KEGG C16252; MetaCyc CPD-12495; ChEBI 80401

Formed in:
- NADPH + O2 + H+ + 22alpha-Hydroxy-campesterol => H2O + NADP + (22R,23R)-22,23-Dihydroxycampesterol (rxn15700, EC 1.14.13.-, 1.14.13.112)
- H2O + 22alpha-Hydroxy-campesterol <=> 2 H+ + (22R,23R)-22,23-Dihydroxycampesterol (rxn33544, EC 1.14.-.-)
- O2 + 22alpha-Hydroxy-campesterol + Reduced flavin <=> H2O + H+ + Flavin + (22R,23R)-22,23-Dihydroxycampesterol (rxn41596)
- O2 + 22alpha-Hydroxy-campesterol + reduced [NADPH--hemoprotein reductase] <=> H2O + H+ + (22R,23R)-22,23-Dihydroxycampesterol + oxidized [NADPH--hemoprotein reductase] (rxn56794)
Consumed in:
- (22R,23R)-22,23-Dihydroxycampesterol => 2 H+ + (22R,23R)-22,23-Dihydroxy-campest-4-en-3-one (rxn15703)
- (22R,23R)-22,23-Dihydroxycampesterol + Acceptor <=> (22R,23R)-22,23-Dihydroxy-campest-4-en-3-one + Donor-H2 (rxn42271, EC 1.1.99.M3)
- O2 + (22R,23R)-22,23-Dihydroxycampesterol + reduced [NADPH--hemoprotein reductase] <=> 2 H2O + H+ + (22R,23R)-22,23-Dihydroxy-campest-4-en-3-one + oxidized [NADPH--hemoprotein reductase] (rxn56828)
- O2 + (22R,23R)-22,23-Dihydroxycampesterol + Reduced flavin <=> 2 H2O + H+ + Flavin + (22R,23R)-22,23-Dihydroxy-campest-4-en-3-one (rxn58714)